Pathway figure: Expression profiles of tRNA-derived fragments and their potential roles in lung adenocarcinoma
Paper: Expression profiles of tRNA-derived fragments and their potential roles in lung adenocarcinoma. Le-Tian Huang, et al. Ann Transl Med. 2022 Feb;10(4):196. PMC8908152, F6
Automatic matches of the figure's words to Homo sapiens gene names (unchecked): TNF, FAS, TRADD, DAXX, TAB2, DAO, MPI, TRA, NEB, MAX, CYC1

Caption: Mapping of the MAPK signaling pathway. Yellow marked nodes are putative molecules associated with the downregulated tRF-1s in lung adenocarcinoma. This figure was reused with permission from the KEGG website (https://www.kegg.jp/pathway/map04010). tRFs, transfer RNA-derived fragments.
